# NPM1 (nucleophosmin 1)

Organism: Homo sapiens
Source: CollecTRI2
Regulator class: transcription cofactor
Content: signed links from curated resources and from text mining of abstracts (ExTRI2); counts in brackets are statements of an increase or a decrease

Activated targets (101):
- IL10 (interleukin 10): ExTRI2; PMID 19393833
- ALK (ALK receptor tyrosine kinase): ExTRI2; PMID 10556217
- KRAS (KRas proto-oncogene, GTPase): ExTRI2; PMID 19661056
- TNF (tumor necrosis factor): ExTRI2 (2 up, 0 down); PMID 33335727
- FLT3 (fms related receptor tyrosine kinase 3): ExTRI2; PMID 22374696, 22753902, 27535106
- VCAM1 (vascular cell adhesion molecule 1): ExTRI2; PMID 33916025
- CR1 (complement C3b/C4b receptor 1 (Knops blood group)): ExTRI2; PMID 19484332
- RELA (RELA proto-oncogene, NF-kB subunit): ExTRI2; PMID 32007256
- BCL2L1 (BCL2 like 1): ExTRI2 (2 up, 0 down); PMID 14656879, 20101230
- PLCG1 (phospholipase C gamma 1): ExTRI2; PMID 16103750
- RANBP1 (RAN binding protein 1): ExTRI2; PMID 34201061
- CD24 (CD24 molecule): ExTRI2 (5 up, 0 down); PMID 33954835
- EGR1 (early growth response 1): ExTRI2; PMID 24218456, 26577150
- MLF1 (myeloid leukemia factor 1): ExTRI2; PMID 10393836, 18199288
- FOSL1 (FOS like 1, AP-1 transcription factor subunit): ExTRI2; PMID 24218456
- MYC (MYC proto-oncogene, bHLH transcription factor): ExTRI2 (5 up, 1 down); PMID 22707729, 37875480, 12213716, 29441887, 18625840, 25956029, 34201061, 24952945 and 2 more
- JUNB (JunB proto-oncogene, AP-1 transcription factor subunit): ExTRI2 (2 up, 0 down); PMID 16982741, 22107829
- BCAT1 (branched chain amino acid transaminase 1): ExTRI2; PMID 37621257
- SFRP1 (secreted frizzled related protein 1): ExTRI2; PMID 25347432
- CDK1 (cyclin dependent kinase 1): ExTRI2; PMID 19933706
- HLA-A (major histocompatibility complex, class I, A): ExTRI2 (2 up, 0 down); PMID 35558161
- MMP9 (matrix metallopeptidase 9): ExTRI2 (2 up, 0 down); PMID 26884713, 20699364
- GOLM1 (golgi membrane protein 1): ExTRI2; PMID 36763539
- TWIST1 (twist family bHLH transcription factor 1): ExTRI2; PMID 22155737
- COIL (coilin): ExTRI2; PMID 8633037
- IL7R (interleukin 7 receptor): ExTRI2 (2 up, 0 down); PMID 37381714
- ICAM1 (intercellular adhesion molecule 1): ExTRI2; PMID 32007256, 33916025
- TYK2 (tyrosine kinase 2): ExTRI2; PMID 25349176
- MTOR (mechanistic target of rapamycin kinase): ExTRI2; PMID 17353907
- NBN (nibrin): ExTRI2; PMID 17431132
- TAF1A (TATA-box binding protein associated factor, RNA polymerase I subunit A): ExTRI2, TRRUST (2 up, 0 down); PMID 17069796
- SOD2 (superoxide dismutase 2): ExTRI2 (7 up, 0 down); PMID 16740634, 15087454, 19074833, 20858903
- BCL2 (BCL2 apoptosis regulator): ExTRI2 (2 up, 1 down); PMID 27994664, 29441887, 14656879, 20148885
- PRDX6 (peroxiredoxin 6): ExTRI2 (5 up, 1 down); PMID 35659568, 28513872
- SGK3 (serum/glucocorticoid regulated kinase family member 3): ExTRI2; PMID 29343273
- ATM (ATM serine/threonine kinase): ExTRI2; PMID 27142525
- IL6 (interleukin 6): ExTRI2 (2 up, 0 down); PMID 32007256, 34134693, 35571214
- CD274 (CD274 molecule): ExTRI2 (8 up, 1 down); PMID 19088198, 19703193, 31151983, 38029539, 37434394, 19393833
- HLX (H2.0 like homeobox): ExTRI2; PMID 32922661
- SMC1A (structural maintenance of chromosomes 1A): ExTRI2 (3 up, 0 down); PMID 32059753
- TRH (thyrotropin releasing hormone): ExTRI2; PMID 36291567
- MN1 (MN1 proto-oncogene, transcriptional regulator): ExTRI2; PMID 31927137
- SIRT1 (sirtuin 1): ExTRI2; PMID 25348016
- SKP2 (S-phase kinase associated protein 2): ExTRI2; PMID 30613163
- STAT1 (signal transducer and activator of transcription 1): ExTRI2; PMID 25349176
- PIK3R1 (phosphoinositide-3-kinase regulatory subunit 1): ExTRI2; PMID 16103750
- ABCB1 (ATP binding cassette subfamily B member 1): ExTRI2 (2 up, 0 down); PMID 28259962
- TGFB1 (transforming growth factor beta 1): ExTRI2 (2 up, 0 down); PMID 31113615, 19393833
- PROM1 (prominin 1): ExTRI2; PMID 24339132, 36508705
- PTGS2 (prostaglandin-endoperoxide synthase 2): ExTRI2 (2 up, 0 down); PMID 34134693, 35571214
- PDGFRB (platelet derived growth factor receptor beta): ExTRI2; PMID 24750504
- CSN2 (casein beta): ExTRI2; PMID 11522649
- KLK3 (kallikrein related peptidase 3): ExTRI2; PMID 18037965
- ADM (adrenomedullin): ExTRI2; PMID 34150648
- DOCK1 (dedicator of cytokinesis 1): ExTRI2; PMID 35778533
- AKT1 (AKT serine/threonine kinase 1): ExTRI2 (3 up, 0 down); PMID 33446037, 11280786, 35778533, 28562134, 25457413
- IRF4 (interferon regulatory factor 4): ExTRI2; PMID 24218456
- STAT3 (signal transducer and activator of transcription 3): ExTRI2 (6 up, 0 down); PMID 16766651, 25349176, 11751994, 19088198, 20145123
- HIF1A (hypoxia inducible factor 1 subunit alpha): ExTRI2 (4 up, 0 down); PMID 21102525
- USP36 (ubiquitin specific peptidase 36): ExTRI2; PMID 19679658
- CD109 (CD109 molecule): ExTRI2; PMID 22753902
- HSP90AA1 (heat shock protein 90 alpha family class A member 1): ExTRI2; PMID 27870927
- IL2RA (interleukin 2 receptor subunit alpha): ExTRI2; PMID 24218456
- CENPA (centromere protein A): ExTRI2; PMID 24839294
- TNFRSF14 (TNF receptor superfamily member 14): ExTRI2; PMID 26377688
- BLNK (B cell linker): ExTRI2; PMID 22753902
- STMN1 (stathmin 1): ExTRI2; PMID 29286103
- CDK4 (cyclin dependent kinase 4): ExTRI2; PMID 29224316
- AURKA (aurora kinase A): ExTRI2 (3 up, 0 down); PMID 22451695
- CCND1 (cyclin D1): ExTRI2, TRRUST; PMID 18625744, 29441887, 26343305
- MAP2K7 (mitogen-activated protein kinase kinase 7): ExTRI2 (3 up, 0 down); PMID 37165929, 26884713
- FOXM1 (forkhead box M1): ExTRI2; PMID 21979956
- TGFB2 (transforming growth factor beta 2): ExTRI2 (3 up, 0 down); PMID 37648688
- BAALC (BAALC binder of MAP3K1 and KLF4): ExTRI2 (2 up, 0 down); PMID 35429905, 22753902
- SOX2 (SRY-box transcription factor 2): ExTRI2; PMID 22885405
- PTPN6 (protein tyrosine phosphatase non-receptor type 6): TRRUST; PMID 16825495
- CASP2 (caspase 2): ExTRI2 (2 up, 0 down); PMID 28432080, 37398413
- POLA1 (DNA polymerase alpha 1, catalytic subunit): ExTRI2; PMID 10220582
- HSPA5 (heat shock protein family A (Hsp70) member 5): ExTRI2; PMID 22745010
- BAX (BCL2 associated X, apoptosis regulator): ExTRI2 (3 up, 1 down); PMID 19366707, 27994664, 29441887, 18851895, 21660047
- PRKDC (protein kinase, DNA-activated, catalytic subunit): ExTRI2; PMID 27142525
- STAT5A (signal transducer and activator of transcription 5A): ExTRI2 (3 up, 1 down); PMID 11522649, 25349176, 19393833, 28005077, 19775300
- SENP3 (SUMO specific peptidase 3): ExTRI2; PMID 18948745
- NDRG1 (N-myc downstream regulated 1): ExTRI2; PMID 37693164
- RBPMS (RNA binding protein, mRNA processing factor): ExTRI2; PMID 22753902
- PGP (phosphoglycolate phosphatase): ExTRI2; PMID 25457413
- PRDX1 (peroxiredoxin 1): ExTRI2; PMID 28513872
- ROCK2 (Rho associated coiled-coil containing protein kinase 2): ExTRI2 (2 up, 0 down); PMID 17015463, 25590559, 20697357
- SOCS3 (suppressor of cytokine signaling 3): ExTRI2; PMID 24218456
- APEX1 (apurinic/apyrimidinic endodeoxyribonuclease 1): ExTRI2 (2 up, 0 down); PMID 23831574, 26109248, 24648491, 31307523, 35887361, 34208390
- MAPK1 (mitogen-activated protein kinase 1): ExTRI2 (3 up, 0 down); PMID 29166739, 37165929
- PSPH (phosphoserine phosphatase): ExTRI2; PMID 34201061
- CTNNB1 (catenin beta 1): ExTRI2; PMID 20971814
- CD2 (CD2 molecule): ExTRI2; PMID 21812014
- CASC15 (cancer susceptibility 15): ExTRI2; PMID 35680788
- DNTT (DNA nucleotidylexotransferase): ExTRI2; PMID 22753902
- KLF4 (KLF transcription factor 4): ExTRI2; PMID 27669739
- PRDX4 (peroxiredoxin 4): ExTRI2; PMID 28513872
- BRD4 (bromodomain containing 4): ExTRI2, TRRUST; PMID 24220271, 36793283, 37875480
- E2F1 (E2F transcription factor 1): ExTRI2; PMID 20962268
- PCNA (proliferating cell nuclear antigen): ExTRI2 (9 up, 0 down); PMID 16099430, 11756229, 15950182, 26343305, 11774280

Repressed targets (70):
- ACOD1 (aconitate decarboxylase 1): ExTRI2; PMID 16103750
- ANGPT1 (angiopoietin 1): ExTRI2; PMID 29441887, 17943167
- ANXA1 (annexin A1): ExTRI2; PMID 28569789
- ATF5 (activating transcription factor 5): TRRUST; PMID 22528486
- ATG7 (autophagy related 7): ExTRI2; PMID 34944838
- BCL2L11 (BCL2 like 11): ExTRI2; PMID 23633923
- CASP8 (caspase 8): ExTRI2; PMID 21444791
- CCN2 (cellular communication network factor 2): ExTRI2; PMID 19224396
- CD276 (CD276 molecule): ExTRI2; PMID 26376842
- CD33 (CD33 molecule): ExTRI2 (0 up, 3 down); PMID 21791474, 37187198, 31851556
- CD34 (CD34 molecule): ExTRI2 (2 up, 4 down); PMID 19429869, 18261272, 17598835, 23601747, 35568767, 36508705
- CD40 (CD40 molecule): ExTRI2 (1 up, 1 down); PMID 32411234
- CDH1 (cadherin 1): ExTRI2; PMID 30613163
- CDKN1A (cyclin dependent kinase inhibitor 1A): ExTRI2, TRRUST (6 up, 6 down); PMID 19221506, 19366707, 22098949, 15872011, 21719597, 17949752, 20683949, 25600590 and 2 more
- CDKN1B (cyclin dependent kinase inhibitor 1B): ExTRI2 (0 up, 4 down); PMID 30613163, 15588951
- CDKN2A (cyclin dependent kinase inhibitor 2A): ExTRI2; PMID 38106181, 35396552, 29283500, 17334400
- CEBPA (CCAAT enhancer binding protein alpha): ExTRI2; PMID 22753902
- CEBPB (CCAAT enhancer binding protein beta): ExTRI2; PMID 25348016
- CPA3 (carboxypeptidase A3): ExTRI2; PMID 29286103
- CSF3R (colony stimulating factor 3 receptor): ExTRI2; PMID 25348016
- CTSD (cathepsin D): ExTRI2; PMID 27527851
- CXCR4 (C-X-C motif chemokine receptor 4): ExTRI2 (2 up, 2 down); PMID 24035716, 24458841, 24500843, 17715399
- DCTN6 (dynactin subunit 6): ExTRI2; PMID 35014130
- EBAG9 (estrogen receptor binding site associated antigen 9): ExTRI2; PMID 27527851
- EGFR (epidermal growth factor receptor): ExTRI2 (2 up, 1 down); PMID 37165929, 29398797
- EGR2 (early growth response 2): ExTRI2; PMID 28569789
- EIF2AK2 (eukaryotic translation initiation factor 2 alpha kinase 2): ExTRI2 (0 up, 4 down); PMID 12882984, 17451862
- ELF4 (E74 like ETS transcription factor 4): ExTRI2, TRRUST (0 up, 2 down); PMID 23393136
- ESR1 (estrogen receptor 1): ExTRI2 (0 up, 6 down); PMID 27527851, 31330844
- FBP1 (fructose-bisphosphatase 1): ExTRI2, SIGNOR (0 up, 6 down); PMID 30616754, 26068981
- FUS (FUS DNA/RNA binding protein): ExTRI2 (0 up, 2 down); PMID 30050143, 31136977
- HEXIM1 (HEXIM P-TEFb complex subunit 1): ExTRI2 (0 up, 2 down); PMID 18371977
- HOTAIRM1 (HOXA transcript antisense RNA, myeloid-specific 1): ExTRI2 (0 up, 3 down); PMID 34615546, 26436590
- HOXA5 (homeobox A5): ExTRI2; PMID 25585874
- HOXA9 (homeobox A9): ExTRI2, SIGNOR (1 up, 3 down); PMID 30205049, 27258906
- HOXB2 (homeobox B2): ExTRI2; PMID 17597811
- IL3RA (interleukin 3 receptor subunit alpha): ExTRI2 (0 up, 3 down); PMID 33525388, 26669619, 30450744
- INPP4B (inositol polyphosphate-4-phosphatase type II B): ExTRI2 (0 up, 3 down); PMID 29343273
- LAPTM4B (lysosomal protein transmembrane 4 beta): ExTRI2; PMID 22688855
- MAN1A1 (mannosidase alpha class 1A member 1): ExTRI2; PMID 37915610
- MDM2 (MDM2 proto-oncogene): ExTRI2 (0 up, 5 down); PMID 23393136, 15144954, 25071014, 25600590
- MEIS1 (Meis homeobox 1): ExTRI2 (1 up, 3 down); PMID 17597811, 37103568, 35468619, 25585874, 36944324
- MIR10A (microRNA 10a): ExTRI2 (0 up, 2 down); PMID 21784052, 29552198
- MIR10B (microRNA 10b): ExTRI2 (0 up, 2 down); PMID 27669739
- MIR155HG (MIR155 host gene): ExTRI2; PMID 22688855
- MIR223 (microRNA 223): ExTRI2; PMID 22753902
- MMP2 (matrix metallopeptidase 2): ExTRI2 (1 up, 1 down); PMID 29441887, 20145123, 26884713
- MPO (myeloperoxidase): ExTRI2; PMID 36476891
- NAT10 (N-acetyltransferase 10): ExTRI2; PMID 31279531
- NR0B2 (nuclear receptor subfamily 0 group B member 2): ExTRI2; PMID 19393833
- NT5E (5'-nucleotidase ecto): ExTRI2; PMID 33812408
- PCAT18 (prostate cancer associated transcript 18): ExTRI2; PMID 33006448
- PIDD1 (p53-induced death domain protein 1): ExTRI2; PMID 32194167
- PKM (pyruvate kinase M1/2): ExTRI2 (0 up, 2 down); PMID 30906218
- POLI (DNA polymerase iota): ExTRI2; PMID 25754892
- PRDM16 (PR/SET domain 16): ExTRI2; PMID 29878897
- RAC1 (Rac family small GTPase 1): ExTRI2 (0 up, 3 down); PMID 23874639, 31195150
- RASGRP3 (RAS guanyl releasing protein 3): ExTRI2 (1 up, 2 down); PMID 36826998
- RASSF10 (Ras association domain family member 10): ExTRI2; PMID 34224728
- RB1 (RB transcriptional corepressor 1): ExTRI2; PMID 20237089
- RNF2 (ring finger protein 2): ExTRI2; PMID 34224728
- RPS9 (ribosomal protein S9): ExTRI2; PMID 23285058, 18420587
- TFF1 (trefoil factor 1): ExTRI2; PMID 27527851
- TIMP2 (TIMP metallopeptidase inhibitor 2): ExTRI2; PMID 26884713, 29441887
- TP53 (tumor protein p53): ExTRI2 (13 up, 24 down); PMID 17958425, 28005077, 22098949, 15964625, 19734942, 15082766, 15596447, 15144954 and 31 more
- TP53INP2 (tumor protein p53 inducible nuclear protein 2): ExTRI2; PMID 36675134
- VCAN (versican): ExTRI2 (0 up, 3 down); PMID 31777586
- WT1 (WT1 transcription factor): ExTRI2 (2 up, 3 down); PMID 21707751, 36637581, 24370016, 23542687, 30082223, 35407481
- YY1 (YY1 transcription factor): ExTRI2 (2 up, 1 down); PMID 16099430, 16170350
- ZFP36 (ZFP36 zinc finger CCCH-type): ExTRI2; PMID 28569789

Targets with no sign in the literature, given a positive sign by the database's default rules (46):
- CIITA (class II major histocompatibility complex transactivator): ExTRI2; PMID 29251779
- ITGAV (integrin subunit alpha V): ExTRI2; PMID 32668024
- VDAC1 (voltage dependent anion channel 1): ExTRI2; PMID 30796006
- PTEN (phosphatase and tensin homolog): ExTRI2; PMID 23183427
- VHL (von Hippel-Lindau tumor suppressor): ExTRI2; PMID 30796006
- IDH2 (isocitrate dehydrogenase (NADP(+)) 2): ExTRI2; PMID 29806051
- TGIF1 (TGFB induced factor homeobox 1): ExTRI2; PMID 36753372
- TAF1B (TATA-box binding protein associated factor, RNA polymerase I subunit B): ExTRI2; PMID 17069796
- RPS2 (ribosomal protein S2): ExTRI2; PMID 36873185
- SMC4 (structural maintenance of chromosomes 4): ExTRI2; PMID 35468619
- C3AR1 (complement C3a receptor 1): ExTRI2; PMID 36383712
- TAT (tyrosine aminotransferase): ExTRI2; PMID 37949879
- GOT2 (glutamic-oxaloacetic transaminase 2): ExTRI2; PMID 29229603
- GLB1 (galactosidase beta 1): ExTRI2; PMID 35882863
- SELE (selectin E): ExTRI2; PMID 32007256
- USP7 (ubiquitin specific peptidase 7): TRRUST; PMID 23183427
- RPP14 (ribonuclease P/MRP subunit p14): ExTRI2; PMID 20338617
- EP300 (EP300 lysine acetyltransferase): ExTRI2; PMID 29746960
- RPL3 (ribosomal protein L3): ExTRI2, TRRUST; PMID 21705779, 29087476, 36330946
- YAP1 (Yes1 associated transcriptional regulator): ExTRI2; PMID 35135548
- IL1B (interleukin 1 beta): ExTRI2; PMID 32007256
- BRD2 (bromodomain containing 2): ExTRI2; PMID 36793283
- GAPDH (glyceraldehyde-3-phosphate dehydrogenase): ExTRI2; PMID 23027902
- MIR215 (microRNA 215): ExTRI2; PMID 32059753
- OAS3 (2'-5'-oligoadenylate synthetase 3): ExTRI2; PMID 37409962
- GPM6A (glycoprotein M6A): ExTRI2; PMID 36188614
- TNFRSF8 (TNF receptor superfamily member 8): ExTRI2; PMID 16982741, 16140928
- IL37 (interleukin 37): ExTRI2; PMID 33907463
- KIF11 (kinesin family member 11): ExTRI2; PMID 20404347
- EZH2 (enhancer of zeste 2 polycomb repressive complex 2 subunit): ExTRI2; PMID 37759327
- AR (androgen receptor): ExTRI2; PMID 18037965
- ELMO1 (engulfment and cell motility 1): ExTRI2; PMID 37251542
- CDC25A (cell division cycle 25A): ExTRI2; PMID 19305144
- HOXA4 (homeobox A4): ExTRI2; PMID 19563517
- IRF1 (interferon regulatory factor 1): ExTRI2; PMID 37409962
- BRCA2 (BRCA2 DNA repair associated): ExTRI2; PMID 21084279
- IFIT1 (interferon induced protein with tetratricopeptide repeats 1): ExTRI2; PMID 37409962
- IL22RA1 (interleukin 22 receptor subunit alpha 1): ExTRI2; PMID 18509351
- FABP5 (fatty acid binding protein 5): ExTRI2; PMID 29229603
- PLA2G4A (phospholipase A2 group IVA): ExTRI2; PMID 32077754
- KMT5A (lysine methyltransferase 5A): ExTRI2; PMID 17069796
- SFPQ (splicing factor proline and glutamine rich): ExTRI2; PMID 17537995
- DNMT1 (DNA methyltransferase 1): TRRUST; PMID 19887607
- ERBB2 (erb-b2 receptor tyrosine kinase 2): ExTRI2; PMID 28454407
- IGHD (immunoglobulin heavy constant delta): ExTRI2; PMID 18625744
- IRF7 (interferon regulatory factor 7): ExTRI2; PMID 37409962
